Ortholog: putative colanic acid biosynthesis glycosyltransferase WcaA
KEGG ortholog K25875
Symbol: wcaA

## Pathways
- Exopolysaccharide biosynthesis (map00543)

## Genes in model organisms
- Escherichia coli K-12 MG1655: wcaA

## Cross-references
- COG: COG0463
- GO: 0015020
- CAZy: GT2

## References
- Wang C et al. Colanic acid biosynthesis in Escherichia coli is dependent on lipopolysaccharide structure and glucose availability. Microbiol Res 239:126527 (2020) doi:10.1016/j.micres.2020.126527
